OLIG2: pathway-derived functional interactions
Reactome functional interaction network. Organism: Homo sapiens.

OLIG2 is acted on by [expression control] CTBP2, SUZ12.